Relations of Homo sapiens CNEP1R1 in Comparative Toxicogenomics Database, through Pathway Commons

CNEP1R1 is affected by 2-methylcholine [PMID 21179406]; Delta(9)-tetrahydrocannabinol [PMID 29691375]; Lactic Acid [PMID 30851411]; benzo[a]pyrene [PMID 27901495]; bisphenol A [PMID 33376534]; cadmium atom [PMID 23369406]; copper(II) sulfate [PMID 19549813]; dicrotophos [PMID 28302478]; disodium selenite [PMID 18175754]; ethyl methanesulfonate [PMID 23649840]; formaldehyde [PMID 20655997, 23649840]; leflunomide [PMID 28988120]; methyl methanesulfonate [PMID 23649840]; paracetamol [PMID 22230336]; urethane [PMID 28818685]; valproic acid [PMID 25979313, 29154799].